Activation, PPARα leads to Increase, Phenotypic enzyme activity
Key event relationship 1229, AOP-Wiki
Upstream event: Activation, PPARα
Downstream event: Increase, Phenotypic enzyme activity

Taxa (evidence): mouse (high), rat (high)
Life stages: All life stages (high)
Sex: Mixed (high)

Part of:
- PPARα activation leading to hepatocellular adenomas and carcinomas in rodents (AOP 37)

Description:
Activation of the PPARα receptor leads to a coordinated gene expression program that produces lipid metabolizing enzymes and proteins associated with control of the cell cycle.

Weight of evidence:
Neither peroxisome proliferation nor increased enzyme activity is observed in PPARα-null mice. (Belury et al. 1998; Peters et al. 1997)

Biological plausibility:
Similar to other nuclear receptors such as the aryl hydrocarbon receptor (AHR) and constitutive androstane receptor (CAR), PPARα induces a coordinated gene expression program (Corton et al. 2014; Elcombe et al. 2014; Budinsky et al. 2014).

Empirical evidence:
Alteration of genes/proteins involved in cell growth by PPARα activators was not observed in PPARα-null mice (Anderson et al. 2004; Belury et al. 1998; Corton et al. 2004, 2014; Cunningham et al. 2010; Fitzgerald et al. 1981; Hartig et al. 1982; NTP, 2007)

Uncertainties and inconsistencies:
Vanishingly few, if any.

Known modulating factors:
Modulating factors include NF-kB activation, cytokines, oxidative stress, and the role of microRNAs.

Quantitative understanding:
The activities for acyl coenzyme A oxidase for the three stressors considered on the main page of this AOP (AOP 37) were plotted and fit to a hockey stick dose-response model (Lutz & Lutz, 2009) and shown below.
The central value for the threshold MIE level was 14.15 MIE units with confidence limits of 3.04 to 19.07.

Response-response relationship:
The enzyme response does not occur until at least 14 MIE units and then rises with a slope of 0.72 per MIE unit.

Time scale:
The time scale of both the MIE and the enzyme response is 1 week.

Feedback loops:
Increased expression of ACO and associated oxidative stress activated NF-kB

Taxonomic applicability:
The domain of applicability is similar to that for the overall MIE.

References:
Anderson, S. P., Dunn, C., Laughter, A., Yoon, L., Swanson, C., Stulnig, T. M., Steffensen, K. R., Chandraratna, R. A., Gustafsson, J. A., & Corton, J. C. (2004). Overlapping transcriptional programs regulated by the nuclear receptors peroxisome proliferator-activated receptor alpha, retinoid X receptor, and liver X receptor in mouse liver. Mol Pharmacol, 66(6), 1440-1452. https://doi.org/10.1124/mol.104.005496
Belury, M. A., Moya-Camarena, S. Y., Sun, H., Snyder, E., Davis, J. W., Cunningham, M. L., & Vanden Heuvel, J. P. (1998). Comparison of dose-response relationships for induction of lipid metabolizing and growth regulatory genes by peroxisome proliferators in rat liver. Toxicol Appl Pharmacol, 151(2), 254-261. https://doi.org/10.1006/taap.1998.8443
Budinsky, R. A., Schrenk, D., Simon, T., Van den Berg, M., Reichard, J. F., Silkworth, J. B., Aylward, L. L., Brix, A., Gasiewicz, T., Kaminski, N., Perdew, G., Starr, T. B., Walker, N. J., & Rowlands, J. C. (2014). Mode of action and dose-response framework analysis for receptor-mediated toxicity: The aryl hydrocarbon receptor as a case study. Crit Rev Toxicol, 44(1), 83-119. https://doi.org/10.3109/10408444.2013.835787
Corton, J. C., Apte, U., Anderson, S. P., Limaye, P., Yoon, L., Latendresse, J., Dunn, C., Everitt, J. I., Voss, K. A., Swanson, C., Kimbrough, C., Wong, J. S., Gill, S. S., Chandraratna, R. A., Kwak, M. K., Kensler, T. W., Stulnig, T. M., Steffensen, K. R., Gustafsson, J. A., . . . Mehendale, H. M. (2004). Mimetics of caloric restriction include agonists of lipid-activated nuclear receptors. J Biol Chem, 279(44), 46204-46212. https://doi.org/10.1074/jbc.M406739200
Corton, J. C., Cunningham, M. L., Hummer, T. B., Lau, C, Meek, B, Peters, JM, Popp, JA, Rhomberg, L, Seed, J., & Klaunig, J. E. (2014). Mode of action framework analysis for receptor-mediated toxicity: The peroxisome proliferator-activated receptor alpha (PPARŒ±) as a case study. Crit Rev Toxicol, 44(1), 1-49. https://doi.org/10.3109/10408444.2013.835784
Elcombe, C. R., Elcombe, B. M., Foster, J. R., Chang, S. C., Ehresman, D. J., & Butenhoff, J. L. (2012). Hepatocellular hypertrophy and cell proliferation in Sprague-Dawley rats from dietary exposure to potassium perfluorooctanesulfonate results from increased expression of xenosensor nuclear receptors PPARα and CAR/PXR. Toxicology, 293(1-3), 16-29. https://doi.org/10.1016/j.tox.2011.12.014
Cunningham, M. L., Collins, B. J., Hejtmancik, M. R., Herbert, R. A., Travlos, G. S., Vallant, M. K., & Stout, M. D. (2010). Effects of the PPARα Agonist and Widely Used Antihyperlipidemic Drug Gemfibrozil on Hepatic Toxicity and Lipid Metabolism. PPAR Res, 2010. https://doi.org/10.1155/2010/681963
Fitzgerald, J. E., Sanyer, J. L., Schardein, J. L., Lake, R. S., McGuire, E. J., & de la Iglesia, F. A. (1981). Carcinogen bioassay and mutagenicity studies with the hypolipidemic agent gemfibrozil. J Natl Cancer Inst, 67(5), 1105-1116. https://pubmed.ncbi.nlm.nih.gov/7029098
Hartig, F., Stegmeier, K., Hebold, G., Özel, M., & Fahimi, H. D. (1982). Study of liver enzymes: peroxisome proliferation and tumor rates in rats at the end of carcinogenicity studies with bezafibrate and clofibrate. Annals of the New York Academy of Sciences, 386(1), 464-467. https://nyaspubs.onlinelibrary.wiley.com/doi/abs/10.1111/j.1749-6632.1982.tb21453.x
Lutz, W. K., & Lutz, R. W. (2009). Statistical model to estimate a threshold dose and its confidence limits for the analysis of sublinear dose-response relationships, exemplified for mutagenicity data. Mutat Res, 678(2), 118-122. https://doi.org/10.1016/j.mrgentox.2009.05.010
NTP (2007). Toxicity studies of WY-14,643 (CAS No. 50892-23-4) administered in feed to male Sprague-Dawley rats, B6C3F1 mice, and Syrian hamsters. Toxic Rep Ser, 62), 1-136. https://pubmed.ncbi.nlm.nih.gov/24743700
Peters, J. M., Cattley, R. C., & Gonzalez, F. J. (1997). Role of PPAR alpha in the mechanism of action of the nongenotoxic carcinogen and peroxisome proliferator Wy-14,643. Carcinogenesis, 18(11), 2029-2033. https://doi.org/10.1093/carcin/18.11.2029